MNXR142788: Demand for Sialyl-Tn Antigen, Golgi Apparatus

Reaction: a sialyl-Tn antigen (MNXM12938) [side 1] = a sialyl-Tn antigen (MNXM12938) [side 2]
Mass and charge balanced. Transport between compartments.
Compounds:
- a sialyl-Tn antigen (MNXM12938; metacycM:Sialyl-Tn-Antigen), C22H33N3O15*3, charge -1, SMILES [*]N[C@H](C([*])=O)C([*])O[C@H]1O[C@H](CO[C@]2(C(=O)[O-])C[C@H](O)[C@@H](NC(C)=O)[C@H]([C@H](O)[C@H](O)CO)O2)[C@H](O)[C@H](O)[C@H]1NC(C)=O

The same reaction in each source database:
- BiGG DM_sTn_antigen_g (Demand for Sialyl-Tn Antigen, Golgi Apparatus): STn antigen g [model boundary] = STn antigen g [Golgi]
- BiGG EX_sTn_antigen_e (Exchange of Sialyl-Tn Antigen): STn antigen g [model boundary] = STn antigen g [extracellular]
- BiGG HMR_7184 (HMR 7184): STn antigen g [extracellular] = STn antigen g [cytosol]
- BiGG HMR_7437 (HMR 7437): STn antigen g [cytosol] = STn antigen g [Golgi]
- BiGG STN_ANTIGENt (Stn Antigen (Mucin O-Glycan) Export): STn antigen g [extracellular] = STn antigen g [Golgi]
